YY1: innate immunity interactions
Curated in InnateDB. Organism: Homo sapiens.

APP interacts with YY1 (physical association). protein array, PMID 21832049
BMI1 interacts with YY1 (physical association). coimmunoprecipitation, epithelial cell, prostate gland, PMID 24457600; affinity chromatography technology, PMID 24457600
Complex of 3 interactors (physical association; KIR3DL1 dna). unspecified method, PMID 16818466; electrophoretic mobility supershift assay, natural killer cell, acute lymphoblastic leukemia cell line, PMID 16818466
Complex of 3 interactors (physical association; MIR16-1 rna). coimmunoprecipitation, epithelial cell, osteosarcoma cell line, PMID 25644713
Complex of 3 interactors (physical association; MIR200C rna). coimmunoprecipitation, epithelial cell, osteosarcoma cell line, PMID 25644713
HIF1A interacts with YY1 (physical association). anti bait coimmunoprecipitation, epithelial cell, osteosarcoma cell line, PMID 25644713
RNF2 interacts with YY1 (physical association). affinity chromatography technology, PMID 16624538; anti bait coimmunoprecipitation, epithelial cell, prostate gland, PMID 24457600; affinity chromatography technology, PMID 24457600
SUZ12 interacts with YY1 (physical association). anti bait coimmunoprecipitation, epithelial cell, prostate gland, PMID 24457600; affinity chromatography technology, PMID 24457600
YY1 interacts with CDKN1A (physical association; CDKN1A dna). chromatin immunoprecipitation assay, epithelial cell, embryonic kidney cell line, PMID 26340092
YY1 interacts with CFTR (transcriptional regulation; CFTR dna). chromatin immunoprecipitation assay, epithelial cell, bronchial epithelial cell line, PMID 20309604
YY1 interacts with CXCR4 (physical association). chromatin immunoprecipitation assay, rhabdomyosarcoma cell line, PMID 20068066
YY1 interacts with CXCR4 (physical association). electrophoretic mobility supershift assay, epithelial cell, breast adenocarcinoma cell line, PMID 15805285
YY1 interacts with CXCR4 (transcriptional regulation). electrophoretic mobility supershift assay, T cell, peripheral blood, PMID 10229837
YY1 interacts with CXCR7 (physical association; CXCR7 dna). chromatin immunoprecipitation assay, rhabdomyosarcoma cell line, PMID 20068066
YY1 interacts with DICER1 (physical association). anti bait coimmunoprecipitation, epithelial cell, osteosarcoma cell line, PMID 25644713
YY1 interacts with EIF2C1 (physical association). anti bait coimmunoprecipitation, epithelial cell, osteosarcoma cell line, PMID 25644713
YY1 interacts with IL4 (physical association; IL4 dna). chromatin immunoprecipitation assay, CD4-positive, alpha-beta T cell, umbilical cord, PMID 21989417
YY1 interacts with MYC (physical association). coimmunoprecipitation, epithelial cell, breast adenocarcinoma cell line, PMID 15805285; two hybrid, PMID 8266081
YY1 interacts with NFE2L2 (physical association). coimmunoprecipitation, epithelial cell, bronchial epithelial cell line, PMID 20309604; affinity chromatography technology, PMID 20309604
YY1 interacts with NQO1 (physical association; NQO1 dna). chromatin immunoprecipitation assay, epithelial cell, bronchial epithelial cell line, PMID 20309604
YY1 interacts with SMAD2 (physical association). tandem affinity purification, keratinocyte, keratinocyte cell line, PMID 18729074; affinity chromatography technology, PMID 18729074
YY1 interacts with SMAD3 (physical association). tandem affinity purification, keratinocyte, keratinocyte cell line, PMID 18729074; affinity chromatography technology, PMID 18729074
YY1 interacts with VEGFA (physical association; VEGFA rna). chromatin immunoprecipitation assay, epithelial cell, osteosarcoma cell line, PMID 25644713
YY1 physically interacts with CXCR4 (physical interaction). electrophoretic mobility shift assay, PMID 10229837
ZFP36 interacts with YY1 (physical association). anti bait coimmunoprecipitation, epithelial cell, osteosarcoma cell line, PMID 25644713